Canonical Wnt/Beta-catenin signaling
Wnt signaling in neuropsychiatric disorders: ties with adult hippocampal neurogenesis and behavior. Syed Mohammed Qasim Hussaini, et al. Neurosci Biobehav Rev. ;0:369-383. PMC4258146, F2

Schematic illustration of canonical Wnt/β-catenin signaling. Left panel shows the downstream Wnt pathway following stimulation by a Wnt ligand and subsequent translocation of β-catenin (β-cat) into the nucleus. Right panel shows the downstream pathway following inhibition by Wnt antagonists and subsequent proteasomal degradation of β-catenin.

Candidate Homo sapiens genes, from OCR of the figure and alias matching: DKK1, LRP6, LRP5, GSK3B
Candidate Mus musculus genes, from OCR of the figure and alias matching: Dkk1, Lrp6, Lrp5, Gsk3b
